MNXR156600: EX M00260

Reaction: lynenic acid [side 1] = lynenic acid [side 2]
Mass and charge balanced. Transport between compartments.
Compounds:
- lynenic acid (MNXM744522; chebi:197291), C22H36O2, charge 0, SMILES CC/C=C\C/C=C\C/C=C\C/C=C\CCCCCCCCC(=O)O

The same reaction in each source database:
- BiGG EX_M00260_e (EX M00260): 10Z,13Z,16Z,19Z-Docosatetraenoic Acid [model boundary] = 10Z,13Z,16Z,19Z-Docosatetraenoic Acid [extracellular]
- BiGG HMR_0388 (HMR 0388): 10Z,13Z,16Z,19Z-Docosatetraenoic Acid [cytosol] = 10Z,13Z,16Z,19Z-Docosatetraenoic Acid [extracellular]
- VMH HMR_0388: 10Z,13Z,16Z,19Z-Docosatetraenoic Acid [extracellular] => 10Z,13Z,16Z,19Z-Docosatetraenoic Acid [cytosol]
- VMH HMR_9753: 10Z,13Z,16Z,19Z-Docosatetraenoic Acid [lysosome] => 10Z,13Z,16Z,19Z-Docosatetraenoic Acid [cytosol]
